Possible Homo sapiens genes, matched automatically to the figure's text: H2AX, ATR, MIR182, BRCA1, RAD51, PHAX, ATM, MIR421

Caption: MicroRNA regulation of IR- induced DDR pathway proteins. MicroRNAs target key DNA damage response nodes, including H2AX (miR-24), DNA-PKcs (miR-101), ATM (miR-101, miR-421, miR-26a, miR-18a), ATR/CHK1 (miR-181a), BRCA1 (miR-182), RAD51 (miR-96, miR-34a, miR-193a), and Ligase 4 (miR-4727). Their dysregulation shifts homologous recombination and non-homologous end joining balance, influencing radiosensitivity and radio resistance. Mechanisms depicted are supported by evidence from in vitro cellular models
Paper: Non-coding RNA regulation of the radiation-induced DNA damage response and its translational relevance. Christine Wilson, et al. Discov Oncol. 2026 Dec;17(NA). PMC13086974, F1
Pathway figure: MicroRNA regulation of IR- induced DDR pathway proteins
